Sources of sphingolipids for the parasite
Toxoplasma gondii salvages sphingolipids from the host Golgi through the rerouting of selected Rab vesicles to the parasitophorous vacuole. Julia D. Romano, et al. Mol Biol Cell. 2013 Jun 15;24(12):1974-1995. PMC3681701, F9

Sources of sphingolipids for the parasite. The biosynthetic pathways for sphingolipids in both the host cell and the parasite. (I) Ceramides added exogenously to mammalian cells are internalized and become concentrated in the host Golgi apparatus, where ceramides are converted into sphingomyelin (SM) or complex glycosphingolipids (glycoSL), which may then be delivered to the plasma membrane. (II) In the host de novo synthetic pathway, ceramides are produced in the ER. The inhibitor myriocin blocks serine palmitoyltransferase (SPT), which catalyzes the first step in the pathway (CerS, ceramine synthase; Des, dihydroceramide desaturase). Ceramides are then transferred to the Golgi either via vesicles or CERT. Within the Golgi, ceramides are converted into sphingomyelin by sphingomyelin synthases (SMS) or complex glycoSL. (III) In the sphingomyelinase pathway, neutral sphingomyelinase (nSMase) in the plasma membrane catalyze the hydrolysis of sphingomyelin to ceramides. The compound GW 4869 is a noncompetitive inhibitor of neutral sphingomyelinases. (IV) In the salvage pathway, acid sphingomyelinase located in the endolysosomes (E-L) catalyze the hydrolysis of sphingomyelin into ceramides. (V) The parasite has its own de novo synthesis pathway for ceramides and sphingomyelin, inositol phosphoceramide (IPC) by IPC synthase (IPCS), and IPC derivatives, based on metabolic labeling studies. Arrows in green are the potential host pathways that are diverted by Toxoplasma.

Text mining of the figure suggests these Homo sapiens genes: SMS, DES, RAB14, RAB30, RAB43
